Organism: Mus musculus

Ligands in cell-cell communication lists:
1. Gpc3 (Glypican-3): listed by LIANA mouse consensus

Receptor: Vsig10l
Protein name: V-set and immunoglobulin domain-containing protein 10-like